EC 1.4.3.22: diamine oxidase (BRENDA) (part 5 of 5)

Kettner, L.; Seitl, I.; Fischer, L. Evaluation of porcine diamine oxidase for the conversion of histamine in food-relevant amounts (2020), J. Food Sci., 85, 843-852 .
Organisms: Sus scrofa
Protein: AOC1 (Q9TRC7)
Natural substrates and products: histamine + H2O + O2 -> (imidazol-4-yl)acetaldehyde + NH3 + H2O2
Inhibitors (-): histamine (substrate inhibition at 0.5 mM)
Source tissue: kidney
Stability: the enzyme shows weak stability under simulated intestinal conditions with a half-life period of around 19 min
Application: pharmacology (improved food supplements must be developed to help histamine intolerant humans. At least 50 nkat free porcine diamine oxidase are required to convert 75 mg histamine to (imidazol-4-yl)acetaldehyde in an in vitro test system. This results in a reduction of histamine by 90%. The enzyme showes weak stability under simulated intestinal conditions with a half-life period of around 19 min. Therefore, a lot more exogenous diamine oxidase would be required for efficient histamine degradation in the human intestine)

Szego, A.; Mirmazloum, I.; Ponya, Z.; Bat-Erdene, O.; Omran, M.; Kiss-Baba, E.; Gyöngyik, M.; Papp, I. Downregulation of polyamine and diamine oxidases in silicon-treated cucumber (2021), Plants (Basel), 10, 1248 .
Organisms: Cucumis sativus
Protein: F1 cultivar hybrid Joker
Expression: down-regulated (downregulated in solicon-treated plants)
Source tissue: leaf
Names used: DAO

Neree, A.T.; Soret, R.; Marcocci, L.; Pietrangeli, P.; Pilon, N.; Mateescu, M.A. Vegetal diamine oxidase alleviates histamine-induced contraction of colonic muscles (2020), Sci. Rep., 10, 21563 .
Organisms: Lathyrus sativus
Source tissue: seedling
Application: medicine (excess of histamine in gut lumen generates a pronounced gastrointestinal discomfort, which may include diarrhea and peristalsis dysfunctions. Vegetal diamine oxidase alleviates histamine-induced contraction of colonic muscles)
Names used: vDAO